A compound

[Properties]
Formula: C33H40O18
Exact mass: 724.2215
Mol weight: 724.66

[Reactions]
UDP-glucose + Flavonol 3-O-beta-D-glucosyl-(1->2)-beta-D-glucoside <=> UDP + this compound (R07340, EC 2.4.1.240)

[Classification]
Glycosides > O-glycosides > Flavonoid glycosides > Flavones and flavonols

The compound described above: Flavonol 3-O-beta-D-glucosyl-(1->2)-beta-D-glucosyl-(1->2)-beta-D-glucoside
KEGG compound C15582

[Comment]
Generic compound in reaction hierarchy

[Cross-references]
PubChem: 17396574
ChEBI: 52143
J-GLOBAL: J2.795.025F
